One subsystem of iRC1080, a genome-scale metabolic model of Chlamydomonas reinhardtii: 18 reactions and 12 genes.

- 10-Formyltetrahydrofolate + ATP + L-Glutamate => 10-Formyltetrahydrofolyl L-glutamate + ADP + Phosphate in the mitochondria. 10-Formyltetrahydrofolate:L-glutamate ligase (ADP-forming) (EC 6.3.2.17), encoded by CRv4_Au5_s5_g12128_t1. MetaNetX MNXR137935.
- Chorismate + L-Glutamine => 4-amino-4-deoxychorismate + L-Glutamate in the cytosol. 4-amino-4-deoxychorismate synthase (EC 2.6.1.85), encoded by CRv4_Au5_s14_g5467_t1 and CRv4_Au5_s3_g10774_t1. Rhea 11672, 11675; KEGG R01716; MetaNetX MNXR95440.
- 4-amino-4-deoxychorismate => 4-Aminobenzoate + H+ + Pyruvate in the cytosol. 4-aminobenzoate synthase (EC 4.1.3.38), encoded by CRv4_Au5_s13_g4594_t1. Rhea 16201, 16203; KEGG R05553; MetaNetX MNXR95436.
- 2 Amino 4 hydroxy 6 hydroxymethyl 7 8 dihydropteridine + 4-Aminobenzoate => Dihydropteroate + H2O in the cytosol. Dihydropteroate synthase, encoded by CRv4_Au5_s10_g221_t1. MetaNetX MNXR142732.
- ATP + Dihydropteroate + L-Glutamate => ADP + 7,8-Dihydrofolate + H+ + Phosphate in the cytosol. Dihydrofolate synthase (EC 6.3.2.12, 6.3.2.17), encoded by CRv4_Au5_s3_g10685_t1. Rhea 23585, 23587; KEGG R02237; MetaNetX MNXR140043.
- 2 Amino 4 hydroxy 6 hydroxymethyl 7 8 dihydropteridine diphosphate C7H8N5O8P2 + 4-Aminobenzoate => Dihydropteroate + H+ + Diphosphate in the cytosol. 2-Amino-4-hydroxy-6-hydroxymethyl-7,8-dihydropteridine-diphosphate:4-aminobenzoate 2-amino-4-hydroxydihydropteridine-6-methenyltransferase (EC 2.5.1.15), encoded by CRv4_Au5_s10_g221_t1. MetaNetX MNXR143108.
- 10-Formyltetrahydrofolate + ATP + L-Glutamate => 10-Formyltetrahydrofolyl L-glutamate + ADP + Phosphate in the cytosol. 10-Formyltetrahydrofolate:L-glutamate ligase (ADP-forming) (EC 6.3.2.17), encoded by CRv4_Au5_s3_g10685_t1. MetaNetX MNXR137935.
- ATP + L-Glutamate + 5,6,7,8-Tetrahydrofolate => ADP + Phosphate + Tetrahydrofolyl Glu 2 C24H27N8O9 in the cytosol. Tetrahydrofolate:L-glutamate gamma-ligase (ADP-forming) (EC 6.3.2.17), encoded by CRv4_Au5_s3_g10685_t1. KEGG R00942; MetaNetX MNXR143412.
- H2O + Tetrahydrofolyl Glu 2 C24H27N8O9 => L-Glutamate + H+ + 5,6,7,8-Tetrahydrofolate in the cytosol. Gamma-glutamyl hydrolase (EC 3.4.17.11), encoded by CRv4_Au5_s6_g12899_t1. MetaNetX MNXR143411.
- Folate + H+ + NADH => 7,8-Dihydrofolate + NAD+ in the cytosol. Dihydrofolate:NAD+ oxidoreductase (EC 1.5.1.3), encoded by CRv4_Au5_s17_g7362_t1. KEGG R02235; MetaNetX MNXR97399.
- GTP + H2O => 2-Amino-4-hydroxy-6-(erythro-1,2,3-trihydroxypropyl)dihydropteridine triphosphate + Formate + 2 H+ in the cytosol. GTP 7,8-8,9-dihydrolase (EC 3.5.4.16), encoded by CRv4_Au5_s2_g9395_t1. Rhea 17476, 17473; KEGG R00424; MetaNetX MNXR100453.
- 2-Amino-4-hydroxy-6-(erythro-1,2,3-trihydroxypropyl)dihydropteridine triphosphate + 3 H2O => Dihydroneopterin + H+ + 3 Phosphate in the cytosol. 2-Amino-4-hydroxy-6-(erythro-1,2,3-trihydroxypropyl) dihydropteridine triphosphate phosphohydrolase (alkaline optimum) (EC 3.1.3.1), encoded by CRv4_Au5_s5_g12143_t1. KEGG R04620; MetaNetX MNXR139295.
- Dihydroneopterin <=> 2 Amino 4 hydroxy 6 hydroxymethyl 7 8 dihydropteridine + Glycolaldehyde in the cytosol. Dihydroneopterin aldolase, encoded by CRv4_Au5_s2_g8749_t1. MetaNetX MNXR138235.
- 2 Amino 4 hydroxy 6 hydroxymethyl 7 8 dihydropteridine + ATP => 2 Amino 4 hydroxy 6 hydroxymethyl 7 8 dihydropteridine diphosphate C7H8N5O8P2 + AMP in the cytosol. ATP:2-amino-4-hydroxy-6-hydroxymethyl-7,8-dihydropteridine 6'-pyrophosphotransferase, encoded by CRv4_Au5_s2_g9395_t1. MetaNetX MNXR138523.
- 2-Amino-4-hydroxy-6-(erythro-1,2,3-trihydroxypropyl)dihydropteridine triphosphate + H2O => Dihydroneopterin monophosphate + Diphosphate in the cytosol. Dihydroneopterin triphosphate pyrophosphatase (EC 3.6.1.67), encoded by CRv4_Au5_s3_g10835_t1. Rhea 25302, 25305; KEGG R04638; MetaNetX MNXR97680.
- Dihydroneopterin monophosphate + H2O => Dihydroneopterin + Phosphate in the cytosol. Dihydroneopterin monophosphate dephosphorylase (EC 3.6.1.-), encoded by CRv4_Au5_s3_g10835_t1. Rhea 25308, 25309; KEGG R04621; MetaNetX MNXR126238.
- Folate + 2 H+ + 2 NADH => 2 NAD+ + 5,6,7,8-Tetrahydrofolate in the cytosol. 5,6,7,8-Tetrahydrofolate:NAD+ oxidoreductase (EC 1.5.1.3), encoded by CRv4_Au5_s17_g7362_t1. KEGG R00937; MetaNetX MNXR104809.
- Folate + 2 H+ + 2 NADPH => 2 NADP+ + 5,6,7,8-Tetrahydrofolate in the cytosol. 5,6,7,8-Tetrahydrofolate:NADP+ oxidoreductase (EC 1.5.1.3), encoded by CRv4_Au5_s17_g7362_t1. KEGG R00940; MetaNetX MNXR104810.

Genes: CRv4_Au5_s3_g10685_t1, CRv4_Au5_s5_g12128_t1, CRv4_Au5_s13_g4594_t1, CRv4_Au5_s14_g5467_t1, CRv4_Au5_s3_g10774_t1, CRv4_Au5_s5_g12143_t1, CRv4_Au5_s17_g7362_t1, CRv4_Au5_s2_g8749_t1, CRv4_Au5_s10_g221_t1, CRv4_Au5_s3_g10835_t1, CRv4_Au5_s2_g9395_t1, CRv4_Au5_s6_g12899_t1

Subsystem: Folate biosynthesis